Reaction: (R)-pantolactone + Acceptor = a reduced two electron carrier
Not balanced or not checked.
Compounds:
- (R)-pantolactone (MNXM1966; chebi:16719), C6H10O3, charge 0, SMILES CC1(C)COC(=O)[C@@H]1O
- Acceptor (MNXM8975; keggC:C00028)
- a reduced two electron carrier (MNXM36; metacycM:Donor-H2), H4*, charge 0, SMILES [H][*]([H])([H])[H]

The same reaction in each source database:
- ModelSEED: (R)-Pantolactone + Acceptor = Donor-H2

Names: (R)-pantolactone dehydrogenase (flavin)
EC numbers: 1.1.99.27 ((R)-pantolactone dehydrogenase (flavin))
Source identifiers: ModelSEED rxn42154
MetaNetX MNXR184452
